Left side:
- N-tetradecanoyl-(2S)-hydroxyglycine [N-tetradecanoyl-(2S)-hydroxyglycinate]: CHEBI:142694; formula C16H30NO4, charge -1; SMILES CCCCCCCCCCCCCC(=O)N[C@@H](O)C(=O)[O-]
Right side:
- tetradecamide [myristamide]: CHEBI:137125; formula C14H29NO, charge 0; SMILES CCCCCCCCCCCCCC(N)=O
- glyoxylate: CHEBI:36655; formula C2HO3, charge -1; SMILES O=CC(=O)[O-]
Reaction SMILES (left to right): CCCCCCCCCCCCCC(=O)N[C@@H](O)C(=O)[O-]>>CCCCCCCCCCCCCC(N)=O.[H]C(=O)C(=O)[O-]
Status: approved, chemically balanced.

Enzymes curated in Swiss-Prot (4 proteins, 4 organisms):
- Rattus norvegicus (Rat): Pam, Peptidylglycine alpha-amidating monooxygenase (P14925; experimental; PMID:10079066)
- Bos taurus (Bovine): PAM, Peptidyl-glycine alpha-amidating monooxygenase (P10731; by similarity)
- Homo sapiens (Human): PAM, Peptidyl-glycine alpha-amidating monooxygenase (P19021; by similarity)
- Mus musculus (Mouse): Pam, Peptidyl-glycine alpha-amidating monooxygenase (P97467; by similarity)

Literature: PMID:10079066

These participants make up RHEA:58632: N-tetradecanoyl-(2S)-hydroxyglycine = tetradecamide + glyoxylate
